Suppression of Farnesyltransferase Activity in Acute Myeloid Leukemia and Myelodysplastic Syndrome: Current Understanding and Recommended Use of Tipifarnib
Suppression of Farnesyltransferase Activity in Acute Myeloid Leukemia and Myelodysplastic Syndrome: Current Understanding and Recommended Use of Tipifarnib. P.K. Epling-Burnette, et al. Expert Opin Investig Drugs. ;19(5):689-698. PMC3252817, F1

RAS is activated by receptor tyrosine kinase (RTK) activation with several ligands that invoke these intermediates. Activation of the receptor leads to the activation of Ras nucleotide exchange factors such as GRB-2 and SOS that mediate the exchange of GDP for GTP and the recruitment of Raf and the activation of downstream factors such as Rac, Rho that mediate changes in the cytoskeleton, MEK and MAPK that mediate proliferation and PI3K and AKT that are necessary for survival. Other factors that mediate transcription such as the Janus Activating Kinase (Jak) lead to the Signal Transducer and Activator of Transcription (STAT) phosphorylation and transcription. This pathway has also been linked to tipifarnib response but the mechanism is unknown.
